Silybin
Mus musculus, Comparative Toxicogenomics Database, MeSH D000077385

Silybin results in decreased expression of protein:
- Ccnd1, Nos2, Pcna, Pecam1, Ptgs2, Vegfa (PMID 16788158)

Interactions in context:
- Silybin inhibits the reaction [[1-Methyl-3-isobutylxanthine co-treated with Dexamethasone co-treated with INS1 protein] results in decreased phosphorylation of ACACA protein] (PMID 25559859)
- Silybin inhibits the reaction [[1-Methyl-3-isobutylxanthine co-treated with Dexamethasone co-treated with INS1 protein] results in increased phosphorylation of AKT1 protein] (PMID 25559859)
- Silybin inhibits the reaction [ferric ammonium citrate results in decreased expression of and results in decreased activity of ALPL protein] (PMID 36087815)
- Silybin inhibits the reaction [[1-Methyl-3-isobutylxanthine co-treated with Dexamethasone co-treated with INS1 protein] results in increased expression of CCNA2 protein] (PMID 25559859)
- Silybin inhibits the reaction [[1-Methyl-3-isobutylxanthine co-treated with Dexamethasone co-treated with INS1 protein] results in increased expression of CCND1 protein] (PMID 25559859)
- Silybin inhibits the reaction [[1-Methyl-3-isobutylxanthine co-treated with Dexamethasone co-treated with INS1 protein] results in decreased expression of CDKN1B protein] (PMID 25559859)
- Silybin inhibits the reaction [[1-Methyl-3-isobutylxanthine co-treated with Dexamethasone co-treated with INS1 protein] results in increased expression of CEBPA protein] (PMID 25559859)
- Silybin inhibits the reaction [[1-Methyl-3-isobutylxanthine co-treated with Dexamethasone co-treated with INS1 protein] results in decreased expression of DLK1 mRNA] (PMID 25559859)
- Silybin inhibits the reaction [[1-Methyl-3-isobutylxanthine co-treated with Dexamethasone co-treated with INS1 protein] results in increased expression of FABP4 protein] (PMID 25559859)
- Silybin inhibits the reaction [[1-Methyl-3-isobutylxanthine co-treated with Dexamethasone co-treated with INS1 protein] results in increased expression of FASN protein] (PMID 25559859)
- Silybin inhibits the reaction [Urethane results in increased secretion of FGF2 protein] (PMID 16788158)
- Silybin inhibits the reaction [[1-Methyl-3-isobutylxanthine co-treated with Dexamethasone co-treated with INS1 protein] results in decreased expression of KLF2 mRNA] (PMID 25559859)
- Silybin inhibits the reaction [[1-Methyl-3-isobutylxanthine co-treated with Dexamethasone co-treated with INS1 protein] results in increased expression of KLF4 mRNA] (PMID 25559859)
- Silybin inhibits the reaction [[1-Methyl-3-isobutylxanthine co-treated with Dexamethasone co-treated with INS1 protein] results in increased expression of KLF5 mRNA] (PMID 25559859)
- Silybin inhibits the reaction [[1-Methyl-3-isobutylxanthine co-treated with Dexamethasone co-treated with INS1 protein] results in increased expression of LPIN1 protein] (PMID 25559859)
- Silybin inhibits the reaction [[1-Methyl-3-isobutylxanthine co-treated with Dexamethasone co-treated with INS1 protein] results in increased expression of PPARG protein] (PMID 25559859)
- Silybin inhibits the reaction [[1-Methyl-3-isobutylxanthine co-treated with Dexamethasone co-treated with INS1 protein] results in increased phosphorylation of MAPK1 protein] (PMID 25559859)
- Silybin inhibits the reaction [[1-Methyl-3-isobutylxanthine co-treated with Dexamethasone co-treated with INS1 protein] results in increased phosphorylation of MAPK3 protein] (PMID 25559859)
- Silybin inhibits the reaction [[1-Methyl-3-isobutylxanthine co-treated with Dexamethasone co-treated with INS1 protein] results in increased phosphorylation of RB1 protein] (PMID 25559859)
- Silybin inhibits the reaction [INS1 protein affects the localization of SLC2A4 protein] (PMID 18591783)
- Silybin inhibits the reaction [INS1 protein results in increased uptake of Deoxyglucose] (PMID 18591783)
- Silybin inhibits the reaction [ferric ammonium citrate results in decreased expression of RUNX2 protein] (PMID 36087815)
- Silybin inhibits the reaction [ferric ammonium citrate results in decreased expression of SIRT1 protein] (PMID 36087815)
- Silybin inhibits the reaction [ferric ammonium citrate results in decreased expression of SOD2 protein] (PMID 36087815)
- Silybin inhibits the reaction [Urethane results in increased secretion of VEGFA protein] (PMID 16788158)

Effects on cell and tissue processes:
- Silybin inhibits the reaction [[1-Methyl-3-isobutylxanthine co-treated with Dexamethasone co-treated with INS1 protein] results in increased mitotic cell cycle], in 3T3-L1 Cells (PMID 25559859)
- Silybin inhibits the reaction [ferric ammonium citrate results in increased reactive oxygen species biosynthetic process], in Skull, Osteoblasts, Cell Line (PMID 36087815)
